MNXR198388: reaction in the MetaNetX namespace

Reaction: UDP (MNXM1102128) + ginsenoside F2 (MNXM1371025) + H(+) (MNXM1) = UDP-alpha-D-glucose (MNXM1364019) + (3beta,12beta)-3,12-dihydroxydammar-24-en-20-yl beta-D-glucopyranoside (MNXM1368177)
Mass and charge balanced.
Compounds:
- UDP (MNXM1102128; chebi:58223), C9H11N2O12P2, charge -3, SMILES O=C1C=CN([C@@H]2O[C@H](COP(=O)([O-])OP(=O)([O-])[O-])[C@@H](O)[C@H]2O)C(=O)N1
- ginsenoside F2 (MNXM1371025; seedM:cpd23237), C42H72O13, charge 0, SMILES CC(C)=CCCC(C)(O[C@@H]1O[C@H](CO)[C@@H](O)[C@H](O)[C@H]1O)[C@H]1CC[C@]2(C)[C@@H]1[C@H](O)C[C@H]1[C@@]3(C)CC[C@H](O[C@@H]4O[C@H](CO)[C@@H](O)[C@H](O)[C@H]4O)C(C)(C)[C@@H]3CC[C@]12C
- H(+) (MNXM1; mnx:PROTON), H, charge 1, SMILES [H+]
- UDP-alpha-D-glucose (MNXM1364019; chebi:58885), C15H22N2O17P2, charge -2, SMILES O=C1C=CN([C@@H]2O[C@H](COP(=O)([O-])OP(=O)([O-])O[C@H]3O[C@H](CO)[C@@H](O)[C@H](O)[C@H]3O)[C@@H](O)[C@H]2O)C(=O)N1
- (3beta,12beta)-3,12-dihydroxydammar-24-en-20-yl beta-D-glucopyranoside (MNXM1368177; seedM:cpd35012), C36H62O8, charge 0, SMILES CC(C)=CCCC(C)(O[C@@H]1O[C@H](CO)[C@@H](O)[C@H](O)[C@H]1O)[C@H]1CC[C@]2(C)[C@@H]1[C@H](O)C[C@H]1[C@@]3(C)CC[C@H](O)C(C)(C)[C@@H]3CC[C@]12C

The same reaction in each source database:
- ModelSEED rxn46266: UDP-glucose + (3beta,12beta)-3,12-dihydroxydammar-24-en-20-yl beta-D-glucopyranoside = UDP + ginsenoside F2
